TBC1D4 (TBC1 domain family, member 4)
Signalling relations curated in SPIKE. Organism: Homo sapiens.

Upstream: AKT1 inhibits (-) TBC1D4 by phosphorylation [Roach 2007, PMID 17274760] [Bouzakri 2008, PMID 18276765]
Upstream: MYC activates (+) TBC1D4 by transcription regulation. MYC putative target genes [Zeller 2006, PMID 17093053]
Interacts with: YWHAZ [PMID 15161933]; DDX21 (IP) [PMID 17353931]; RESF1 (Y2H) [PMID 17145710]; CDK5RAP2 (Y2H) [PMID 17145710]; RBM12 (Y2H) [PMID 12421765, 17145710]; NFAT5 (Y2H) [PMID 17145710]; TOPBP1 (Y2H) [PMID 17145710]; U2SURP (Y2H) [PMID 12421765]; TET2 (Y2H) [PMID 12421765, 17145710]; DNPEP (IP) [PMID 17353931]; TASOR (Y2H) [PMID 17145710]; NAV1 (Y2H) [PMID 17145710]; ZMIZ1 (Y2H) [PMID 17145710]; EP400 (Y2H) [PMID 12421765]